protein insertion into ER membrane (GO:0045048), post-translational targeting to endoplasmic reticulum membrane (GO:0006620) PLUS import into Lumen (No term) and target proteins
Organism: Schizosaccharomyces pombe, Schizosaccharomyces pombe 972h-
Type: Gene Ontology causal activity model
Gene products: SPBC2G5.01, SPBP4H10.12, SPBP4H10.19c, bet1, bip1, bos1, cnx1, cyb502, emc1, emc10, emc3, emc4, emc5, emc6, emc7, fis1, get1, get2, get3, get4, ltc1, oca3, oca8, pat10, pdi4, pdi5, sbh1, scj1, scs2, sec11, sec20, sec22, sec61, sec62, sec63, sec65, sec67, sed5, sgt2, shr3, snd2, spc1, spc2, spc3, srp101, srp102, srp14, srp21, srp54, srp68, srp7, srp72, ssh1, sss1, syb1, tlg1, ufe1, use1, vti1

Activities:
1. protein folding chaperone, enabled by PAT complex (made of SPBC2G5.01, pat10) [match to sequence model: GO_REF:0000024]
   occurs in: endoplasmic reticulum membrane [GO_REF:0000111]
   part of: protein insertion into ER membrane [GO_REF:0000111]
   provides input for step 2 (EMC complex membrane insertase activity); step 11 (Sec61 translocon complex transmembrane protein transporter activity)
2. membrane insertase activity, enabled by EMC complex (made of emc1, emc10, emc3, emc4, emc5, emc6, emc7, oca3) [experimental: PMID 40124504]
   occurs in: mitochondria-associated endoplasmic reticulum membrane contact site [PMID 40124504]
   part of: protein insertion into ER membrane [PMID 40124504]
   directly positively regulates (+) step 3 (ltc1 sterol transfer activity) [experimental: PMID 40124504]
3. sterol transfer activity, enabled by ltc1 [biological aspect of ancestor, mutant phenotype: GO_REF:0000033, PMID 32320462]
   part of: intermembrane sterol transfer [PMID 32320462]
4. protein carrier activity, enabled by TRC complex (made of SPBP4H10.12, get4, sgt2) [curator inference: GO:0072380]
   occurs in: cytosol [GO:0072380]
   part of: tail-anchored membrane protein insertion into ER membrane [GO:0072380]
   provides input for step 5 (get3 protein carrier activity) [curator inference: GO:0072380]
5. protein carrier activity, enabled by get3 [author statement supported by traceable reference: PMID 17382883]
   occurs in: cytosol [PMID 16823372]
   part of: tail-anchored membrane protein insertion into ER membrane [PMID 17382883]
   provides input for step 6 (GET complex membrane insertase activity)
6. membrane insertase activity, enabled by GET complex (made of get1, get2) [curator inference: GO_REF:0000111]
   input: sec22; sed5; bos1; bet1; sbh1; oca8; cyb502; fis1; tlg1; syb1; scs2; sec20; use1; vti1; ufe1
   occurs in: cytoplasmic side of endoplasmic reticulum membrane [GO_REF:0000111]
   part of: tail-anchored membrane protein insertion into ER membrane [GO_REF:0000111]
7. protein folding chaperone, enabled by shr3 [sequence orthology: PMID 37477900]
   occurs in: endoplasmic reticulum membrane [GO_REF:0000033]
   part of: protein insertion into ER membrane [PMID 37477900]
   provides input for step 11 (Sec61 translocon complex transmembrane protein transporter activity) [sequence orthology: PMID 37477900]
8. endoplasmic reticulum signal sequence receptor activity, enabled by signal recognition particle, endoplasmic reticulum targeting (made of sec65, srp14, srp21, srp54, srp68, srp7, srp72)
   occurs in: endoplasmic reticulum membrane
   part of: SRP-dependent cotranslational protein targeting to membrane [GO_REF:0000111]
   provides input for step 9 (signal recognition particle receptor complex molecular adaptor activity)
9. molecular adaptor activity, enabled by signal recognition particle receptor complex (made of srp101, srp102) [curator inference: GO_REF:0000111]
   input: Sec61 translocon complex; signal recognition particle
   occurs in: cytoplasmic side of endoplasmic reticulum membrane [GO_REF:0000111]
   part of: SRP-dependent cotranslational protein targeting to membrane [GO_REF:0000111]
   provides input for step 11 (Sec61 translocon complex transmembrane protein transporter activity) [curator inference: GO_REF:0000111]
10. protein folding chaperone, enabled by snd2
   occurs in: endoplasmic reticulum membrane [GO_REF:0000024]
   part of: protein insertion into ER membrane [GO_REF:0000024]
   provides input for step 11 (Sec61 translocon complex transmembrane protein transporter activity)
11. transmembrane protein transporter activity, enabled by Sec61 translocon complex (made of sbh1, sec61, ssh1, sss1) [sequence orthology: GO_REF:0000024]
   occurs in: endoplasmic reticulum membrane [GO_REF:0000111]
   part of: protein insertion into ER membrane [GO_REF:0000111]
   provides input for step 12 (signal peptidase complex serine-type endopeptidase activity) [sequence orthology: GO_REF:0000024]
12. serine-type endopeptidase activity, enabled by signal peptidase complex (made of sec11, spc1, spc2, spc3)
   occurs in: lumenal side of endoplasmic reticulum membrane
   part of: SRP-dependent cotranslational protein targeting to membrane
13. protein carrier activity, enabled by Sec62/Sec63 complex (made of sec62, sec63, sec67) [curator inference: GO_REF:0000111]
   occurs in: cytosol [GO_REF:0000111]
   part of: post-translational protein targeting to endoplasmic reticulum membrane [GO_REF:0000111]
   provides input for step 14 (Sec61 translocon complex transmembrane protein transporter activity) [curator inference: GO_REF:0000111]
14. transmembrane protein transporter activity, enabled by Sec61 translocon complex [curator inference: GO_REF:0000111]
   occurs in: endoplasmic reticulum membrane [GO_REF:0000111]
   part of: post-translational protein targeting to membrane, translocation [GO_REF:0000111]
   provides input for step 20 (bip1 ATP-dependent protein folding chaperone); step 16 (cnx1 unfolded protein holdase activity); step 15 (SPBP4H10.19c unfolded protein holdase activity)
15. unfolded protein holdase activity, enabled by SPBP4H10.19c [author statement supported by traceable reference: PMID 16467570]
   occurs in: endoplasmic reticulum membrane [GO_REF:0000033]
   part of: protein folding in endoplasmic reticulum [PMID 16467570]
   is constitutively upstream of step 18 (pdi4 protein disulfide isomerase activity) [biological aspect of ancestor, evidence: GO_REF:0000002, GO_REF:0000033]; step 17 (pdi5 protein disulfide isomerase activity) [biological aspect of ancestor, evidence: GO_REF:0000002, GO_REF:0000033]
16. unfolded protein holdase activity, enabled by cnx1 [author statement supported by traceable reference: PMID 16467570]
   occurs in: endoplasmic reticulum membrane [GO_REF:0000033]
   part of: protein folding in endoplasmic reticulum [PMID 16467570]
   is constitutively upstream of step 18 (pdi4 protein disulfide isomerase activity) [biological aspect of ancestor, direct assay: GO_REF:0000033, PMID 7621821]; step 17 (pdi5 protein disulfide isomerase activity) [biological aspect of ancestor, direct assay: GO_REF:0000033, PMID 7621821]
17. protein disulfide isomerase activity, enabled by pdi5 [sequence orthology: GO_REF:0000024]
   occurs in: endoplasmic reticulum membrane [GO_REF:0000024]
   part of: protein folding in endoplasmic reticulum [GO_REF:0000111]
18. protein disulfide isomerase activity, enabled by pdi4 [evidence, sequence orthology: GO_REF:0000003, GO_REF:0000024]
   occurs in: endoplasmic reticulum membrane [GO_REF:0000024]
   part of: protein folding in endoplasmic reticulum
19. ATPase activator activity, enabled by scj1 [biological aspect of ancestor: GO_REF:0000033]
   occurs in: endoplasmic reticulum lumen [GO_REF:0000024]
   part of: protein folding in endoplasmic reticulum [GO_REF:0000033]
   provides input for step 20 (bip1 ATP-dependent protein folding chaperone) [biological aspect of ancestor: GO_REF:0000033]
20. ATP-dependent protein folding chaperone, enabled by bip1 [evidence: GO_REF:0000002]
   occurs in: endoplasmic reticulum lumen [PMID 8227200]
   part of: protein folding in endoplasmic reticulum